Data on one enzyme class from the literature (BRENDA) (part 24 of 26)
Reaction: a 2'-deoxyribonucleoside 5'-triphosphate + DNAn = diphosphate + DNAn+1
Natural substrates and products in Testudines agrionemys: deoxynucleoside triphosphate + DNAn -> diphosphate + DNAn+1 [Makarova 2008]
Source tissue in Testudines agrionemys: brain [Makarova 2008]; heart [Makarova 2008]; kidney [Makarova 2008]; liver [Makarova 2008]; lung [Makarova 2008]; ovary [Makarova 2008]; testis [Makarova 2008]
Temperature optimum in Testudines agrionemys: 37 °C [Makarova 2008]
Natural substrates and products in Triturus cristatus: deoxynucleoside triphosphate + DNAn -> diphosphate + DNAn+1 [Makarova 2008]
Source tissue in Triturus cristatus: brain [Makarova 2008]; heart [Makarova 2008]; kidney [Makarova 2008]; liver [Makarova 2008]; lung [Makarova 2008]; ovary [Makarova 2008]; testis [Makarova 2008]
Temperature optimum in Triturus cristatus: 37 °C [Makarova 2008]
Substrates and products in Thermococcus peptonophilus: deoxynucleoside triphosphate + DNAn -> diphosphate + DNAn+1 [Lee 2010a]; the DNA polymerase possesses a 3'->5' exonuclease activity [Lee 2010a]
Metals and ions in Thermococcus peptonophilus: KCl (optimal concentration of 80 mM) [Lee 2010a]; Mg2+ (highly dependent on MgCl2, with maximal activity at 14 mM MgCl2 and no detectable activity in the absence of MgCl2) [Lee 2010a]
Variants in Thermococcus peptonophilus: molecular biology (the high fidelty of the enzyme is suitable fo polymerase chain reaction (PCR), which requires accurate DNA amplification for gene cloning and diagnostic assay) [Lee 2010a]
pH optimum in Thermococcus peptonophilus: 7 [Lee 2010a]
pH range in Thermococcus peptonophilus: 6.5-7.5 (pH 6.5: about 60% of maximal activity, pH 7.5: about 89% of maximal activity) [Lee 2010a]
Temperature optimum in Thermococcus peptonophilus: 75 °C [Lee 2010a]
Temperature range in Thermococcus peptonophilus: 65-85 °C (65°C: about 70% of maximal activity, 85°C: about 50% of maximal activity) [Lee 2010a]
Thermal stability in Thermococcus peptonophilus: 90 °C (half-life: 4 h) [Lee 2010a]
Cloning in Thermococcus peptonophilus: expression in Escherichia coli [Lee 2010a]
Natural substrates and products in Thermococcus gammatolerans: a 2'-deoxyribonucleoside 5'-triphosphate + DNAn -> diphosphate + DNAn+1 [Zhang 2020]
Substrates and products in Thermococcus gammatolerans: a 2'-deoxyribonucleoside 5'-triphosphate + DNAn -> diphosphate + DNAn+1 (the enzyme is able to efficiently bypass uracil in DNA. The enzyme is halted by an AP site in DNA. Tga PolB extends the mismatched ends with reduced efficiencies. It possesses 3'-5' exonuclease activity. The enzyme can efficiently bind to ssDNA and primed DNA, and has a marked preference for primed DNA) [Zhang 2020]
Metals and ions in Thermococcus gammatolerans: Mg2+ (activity is dependent on a divalent cation, among which magnesium ion is optimal) [Zhang 2020]; NaCl (in absence of NaCl, Tga PolB displays 67% polymerization activity. From 50 to 200 mM NaCl, the activity is higher than 90%, but it is significantly reduced at NaCl concentrations above 400 mM) [Zhang 2020]
Inhibitors (-) in Thermococcus gammatolerans: EDTA (Mg2+ and Mn2+, can restore activity) [Zhang 2020]; NaCl (in absence of NaCl, Tga PolB displays 67% polymerization activity. From 50 to 200 mM NaCl, the activity is higher than 90%, but it is significantly reduced at NaCl concentrations above 400 mM) [Zhang 2020]
pH optimum in Thermococcus gammatolerans: 7-9 [Zhang 2020]
Thermal stability in Thermococcus gammatolerans: 95 °C (1 h, retains 93% of its activity. 80% loss of activity after 2 h) [Zhang 2020]
Application in Thermococcus gammatolerans: molecular biology (the enzyme can be used in routine PCR) [Zhang 2020]
Natural substrates and products in Plasmodium falciparum: deoxynucleoside triphosphate + DNAn -> diphosphate + DNAn+1 [Chavalitshewinkoon 1993]; a 2'-deoxyribonucleoside 5'-triphosphate + DNAn -> diphosphate + DNAn+1 [Milton 2016]
Inhibitors (-) in Plasmodium falciparum: aphidicolin (alpha-like enzyme) [Chavalitshewinkoon 1993]; N2-(p-n-butylphenyl)-2'-deoxyguanosine 5'-triphosphate (alpha-like enzyme relatively resistant) [Chavalitshewinkoon 1993]
Function in Plasmodium falciparum: drug target (the enzyme is a viable antimalarial drug target) [Milton 2016]
Localisation in Plasmodium falciparum: apicoplast [Milton 2016]
Crystal structure in Plasmodium falciparum: hanging drops method, crystal structure at a resolution of 2.9 A [Milton 2016]
Purification in Plasmodium falciparum: alpha- and gamma-like DNA polymerase [Chavalitshewinkoon 1993]
Natural substrates and products in Human immunodeficiency virus 1: deoxynucleoside triphosphate + DNAn -> diphosphate + DNAn+1 (role in DNA gap repair) [Acel 1998]
Substrates and products in Human immunodeficiency virus 1: deoxynucleoside triphosphate + DNAn -> diphosphate + DNAn+1 [Acel 1998]; deoxynucleoside triphosphate + DNAn -> diphosphate + DNAn+1 (two proton transfers in the transition state for nucleotidyl transfer) [Castro 2007]
Metals and ions in Human immunodeficiency virus 1: Mg2+ (required) [Acel 1998]
Inhibitors (-) in Human immunodeficiency virus 1: 3'-azido-2',3'-dideoxythymidine 5'-phosphate (50% inhibition at 0.22 mM) [Acel 1998]; coumermycin A (50% inhibition at 0.05 mM) [Acel 1998]; pyridoxal 5'-phosphate (50% inhibition at 0.48 mM) [Acel 1998]
Molecular weight in Human immunodeficiency virus 1: 172100 Da (gel filtration and sedimentation experiments) [Acel 1998]
Cloning in Human immunodeficiency virus 1: wild-type and mutant with deletion of 50 amino acids at the C-terminus [Acel 1998]
Natural substrates and products in Sulfurisphaera ohwakuensis: deoxynucleoside triphosphate + DNAn -> diphosphate + DNAn+1 [McDonald 2006]
Substrates and products in Sulfurisphaera ohwakuensis: deoxynucleoside triphosphate + DNAn -> diphosphate + DNAn+1 (the enzyme can traverse a wide variety of DNA lesions. The enzyme is moderately processive. It can substitute for Taq in polymerase chain reaction (PCR) and can bypass DNA lesions that normally block Taq) [McDonald 2006]
Cloning in Sulfurisphaera ohwakuensis: overexpressed in Escherichia coli (RW382) lacking umuDC (polV) [McDonald 2006]
Application in Sulfurisphaera ohwakuensis: analysis (the enzyme is moderately processive. It can substitute for Taq in polymerase chain reaction (PCR) and can bypass DNA lesions that normally block Taq. Such properties make the Dpo4-like enzymes ideally suited for the polymerase chain reaction amplification of damaged DNA samples. By using a blend of Taq and Dpo4-like enzymes a polymerase chain amplicon is obtained from ultraviolet-irradiated DNA that is largely unamplifyable with Taq alone. The inclusion of thermostable Dpo4-like polymerases in polymerase chain reactions, augments the recovery and analysis of lesion-containing DNA samples, such as those commonly found in forensic or ancient DNA molecular applications) [McDonald 2006]
Natural substrates and products in Strongylocentrotus purpuratus: deoxynucleoside triphosphate + DNAn -> diphosphate + DNAn+1 [Fansler 1974]
Metals and ions in Strongylocentrotus purpuratus: Mg2+ (divalent cation required, Mg2+ or Mn2+) [Fansler 1974]; Mn2+ (divalent cation required, Mn2+ or Mg2+) [Fansler 1974]
Specific activity in Strongylocentrotus purpuratus: 0.027 µmol/min/mg [Fansler 1974]
Source tissue in Strongylocentrotus purpuratus: embryo [Fansler 1974]
pH optimum in Strongylocentrotus purpuratus: 7.8-8.2 [Fansler 1974]
Stability in Strongylocentrotus purpuratus: sucrose, dextrose and glycerol stabilize [Fansler 1974]
Storage in Strongylocentrotus purpuratus: -70°C, 20% glycerol, 20 mM postassium phosphate, 4 mM reduced glutathione, 1 mM EDTA, stable for 6 years [Fansler 1974]
Natural substrates and products in Crithidia fasciculata: deoxynucleoside triphosphate + DNAn -> diphosphate + DNAn+1 [Torri 1992]
Specific activity in Crithidia fasciculata: 0.12 µmol/min/mg [Torri 1992]
Localisation in Crithidia fasciculata: mitochondrion [Torri 1992]
Subunits in Crithidia fasciculata: monomer (1 * 43000, SDS-PAGE) [Torri 1992]
Molecular weight in Crithidia fasciculata: 38000 Da (gel filtration, glycerol gradient centrifugation) [Torri 1992]; 43000 Da (1 * 43000, SDS-PAGE) [Torri 1992]
pI in Crithidia fasciculata: 7.6 (2 species with pI 7.6 and pI 8, twodimensional electrophoresis, 1st dimension: isoelectric focusing, pH gradient between pH 3.5 and 10, 2nd dimension: SDS-PAGE) [Torri 1992]; 8 (2 species with pI 7.6 and pI 8, twodimensional electrophoresis, 1st dimension: isoelectric focusing, pH gradient between pH 3.5 and 10, 2nd dimension: SDS-PAGE) [Torri 1992]
Substrates and products in Oncorhynchus masou: deoxynucleoside triphosphate + DNAn -> diphosphate + DNAn+1 [Nishida 2008a, Takahashi 2008]
Inhibitors (-) in Oncorhynchus masou: DNA polymerase delta is not inhibited by diallyl trisulfide, diallyl tetrasulfide, and diallyl pentasulfide [Nishida 2008a]; pyranicin [Takahashi 2008]
IC50 in Oncorhynchus masou: 0.0088 mM for pyranicin (in 50 mM Tris-HCl (pH 7.5), 1 mM dithiothreitol, 50% (v/v) glycerol, 0.1 mM EDTA, at 37°C) [Takahashi 2008]
Source tissue in Oncorhynchus masou: testis [Takahashi 2008]
Natural substrates and products in Pyrococcus woesei: a 2'-deoxyribonucleoside 5'-triphosphate + DNAn -> diphosphate + DNAn+1 [Cahova 2016]
Substrates and products in Pyrococcus woesei: a 2'-deoxyribonucleoside 5'-triphosphate + DNAn -> diphosphate + DNAn+1 (systematic study of competition PEX experiments with a series of 7-substituted 7-deazapurine and 5-substituted pyrimidine dNTPs bearing substituents of varying bulkiness in the presence of their natural counterparts (unmodified dNTPs). Most of these modified dNRTP's are good to excellent substrates for Bst and KOD XL polymerases and still moderate to good substrates for Pwo and Vent(exo-) polymerases. 7-Deazapurine dNTPs bearing p-electron-containing substituents (ethynyl and phenyl, as well as 7-vinyl-7-deazaadenine) are generally better substrates of Bst polymerase than natural dATP or dGTP, respectively. The corresponding 5-substituted cytosine dNTPs (dCRTP) are comparable to dCTP, whereas the 5-substituted uracil dURTPs are generally worse substrates than TTP. The measured kinetic parameters follow the same trend and confirm that 7-phenyl-7-deazapurine dNTPs have higher affinity to the active site of the polymerase than their natural counterparts) [Cahova 2016]
Localisation in Pyrococcus woesei: cytosol [Ghasemi 2011]
Subunits in Pyrococcus woesei: x * 90000, calculated from sequence [Ghasemi 2011]
Molecular weight in Pyrococcus woesei: 90000 Da (x * 90000, calculated from sequence) [Ghasemi 2011]
Cloning in Pyrococcus woesei: expression in Escherichia coli strain BL21(DE3) [Ghasemi 2011]
Application in Pyrococcus woesei: synthesis (the very good competition of 7-substituted 7-deazapurine dNTPs, and still reasonably good activity of 5-substituted pyrimidine dNTPs, in the presence of their natural counterparts is very encouraging for further development of methods of polymerase synthesis of modified DNA and for possible in cellulo and even in vivo applications if satisfactory delivery of modified dNTPs will be solved) [Cahova 2016]
Natural substrates and products in Kitasatospora aureofaciens: deoxynucleoside triphosphate + DNAn -> diphosphate + DNAn+1 [Kosovsky 1992]
Metals and ions in Kitasatospora aureofaciens: K+ (optimal concentration: 0.025 mM) [Kosovsky 1992]; Mg2+ (required) [Kosovsky 1992]
Inhibitors (-) in Kitasatospora aureofaciens: N-ethylmaleimide (69-96% inhibition at 0.0007 mM, 46-54% inhibition at 0.007 mM) [Kosovsky 1992]
Source tissue in Kitasatospora aureofaciens: mycelium [Kosovsky 1992]
Molecular weight in Kitasatospora aureofaciens: 172000 Da (gel filtration) [Kosovsky 1992]
Purification in Kitasatospora aureofaciens: 1800fold [Kosovsky 1992]
Natural substrates and products in unidentified adenovirus: deoxynucleoside triphosphate + DNAn -> diphosphate + DNAn+1 [Chen 1994]
Substrates and products in unidentified adenovirus: deoxynucleoside triphosphate + DNAn -> diphosphate + DNAn+1 [Joshi 2009]
Variants in unidentified adenovirus: L391F (defective in the in vitro replication initiation and DNA polymerase elongation assays and fails to recognize the viral replication origin if the protein is expressed at 37°C, expression at 32°C results in activities similar to wild-type enzyme) [Chen 1994]
Application in unidentified adenovirus: medicine (adenovirus DNA polymerase is a target for immunotherapy of adenovirus disease) [Joshi 2009]
Natural substrates and products in Nanoarchaeum equitans: Neq L and Neq S are needed to form the active DNA polymerase that possesses higher proofreading activity. The genetically protein splicing-processed Neq P shows the same properties as the protein trans-spliced Neq C [Choi 2006b]
Substrates and products in Nanoarchaeum equitans: deoxynucleoside triphosphate + DNAn -> diphosphate + DNAn+1 (the enzyme utilizes deaminated bases and is also able to amplify lambda DNA fragments using dUTP and dITP) [Choi 2008]
Cloning in Nanoarchaeum equitans: the two Neq DNA polymerase genes are cloned and expressed in Escherichia coli individually, together (for the Neq C), and as a genetically protein splicing-processed form (Neq P) [Choi 2006b]
Application in Nanoarchaeum equitans: diagnostics (the enzyme is useful in DNA amplification and PCR-based applications, particularly in clinical diagnoses using uracil-DNA glycosylase) [Choi 2008]; synthesis (the enzyme is useful in DNA amplification and PCR-based applications, particularly in clinical diagnoses using uracil-DNA glycosylase. A mixture of Nanoarchaeum equitans DNA polymerase and Thermus aquaticus DNA polymerase improves the performance of Neq DNA polymerase for long and accurate PCR) [Choi 2008]
Natural substrates and products in Methanopyrus kandleri: deoxynucleoside triphosphate + DNAn -> diphosphate + DNAn+1 [Pavlov 2012]
Substrates and products in Methanopyrus kandleri: deoxynucleoside triphosphate + DNAn -> diphosphate + DNAn+1 (standard substrate PTJ1 and substrate PTJ2) [Pavlov 2012]
Function in Methanopyrus kandleri: evolution (the enzyme belongs to the DNA polymerase family B) [Pavlov 2012]
Variants in Methanopyrus kandleri: engineered DNA polymerases are obtained by the flexible attachment of helix-hairpin-helix DNA binding domains of topoisomerase V of Methanopyrus kandleri to catalytic domains of DNA polymerases, domain fusion using the Taq and Pfu DNA polymerases or the phi29 DNA polymerase. The chimeric polymerases retain high processivity at high concentrations of salts and other inhibitors of DNA synthesis, such as phenol, blood, and DNA intercalating dyes, domain attachment has a potential to greatly increase the thermostability of chimeric DNA polymerases [Pavlov 2012]
pH optimum in Methanopyrus kandleri: 8 (assay at) [Pavlov 2012]
Temperature optimum in Methanopyrus kandleri: 25 °C (assay at) [Pavlov 2012]
Reaction and mechanism in Bacteria: a 2'-deoxyribonucleoside 5'-triphosphate + DNAn = diphosphate + DNAn+1 (mechanism) [Kornberg 1974a]
Natural substrates and products in Bacteria: deoxynucleoside triphosphate + DNAn -> diphosphate + DNAn+1 [Kornberg 1974a]
Substrates and products in Bacteria: deoxynucleoside triphosphate + DNAn -> diphosphate + DNAn+1 (no exonuclease 5'--3' activity: pol II) [Kornberg 1974a]; deoxynucleoside triphosphate + DNAn -> diphosphate + DNAn+1 (catalyzes DNA-template-directed extension of the 3'-end of a DNA strand by one nucleotide at a time, cannot initiate a chain de novo, requires a primer which may be DNA or RNA) [Kornberg 1974a]; deoxynucleoside triphosphate + DNAn -> diphosphate + DNAn+1 (nicked duplex, as poly d(A-T), pol I) [Kornberg 1974a]
Inhibitors (-) in Bacteria: SH-blocking agents (pol II and III) [Kornberg 1974a]
Natural substrates and products in Betapolyomavirus macacae: deoxynucleoside triphosphate + DNAn -> diphosphate + DNAn+1 [Sun 1998]
Inhibitors (-) in Betapolyomavirus macacae: bakuchiol (isolated from Psoralea corylifolia) [Sun 1998]; corylifolin (isolated from Psoralea corylifolia) [Sun 1998]; daidzein (isolated from Psoralea corylifolia, slight inhibition) [Sun 1998]; neobavaisoflavone (isolated from Psoralea corylifolia, inhibition at moderate to high concentrations) [Sun 1998]; resveratrol (isolated from Psoralea corylifolia) [Sun 1998]
Substrates and products in Chlamydia pneumoniae: deoxynucleoside triphosphate + DNAn -> diphosphate + DNAn+1 (no detectable 3' exonuclease activity. CpDNApolI-dependent DNA synthesis is performed using DNA templates carrying different lesions. DNAs containing 2'-deoxyuridine (dU), 2'-deoxyinosine (dI) or 2'-deoxy-8-oxo-guanosine (8-oxo-dG) serve as templates as effectively as unmodified DNAs for CpDNApolI. Furthermore, the CpDNApolI can bypass natural apurinic/apyrimidinic sites (AP sites), deoxyribose (dR), and synthetic AP site tetrahydrofuran (THF). CpDNApolI can incorporate any dNMPs opposite both of deoxyribose and tetrahydrofuran with the preference to dAMP-residue. CpDNApolI preferentially extends primer with 3'-dAMP opposite deoxyribose during DNA synthesis, however all four primers with various 3'-end nucleosides (dA, dT, dC, and dG) opposite THF can be extended by CpDNApolI. Efficiently bypassing of AP sites by CpDNApolI is hypothetically attributed to lack of 3' exonuclease activity) [Liu 2006a]
Cloning in Chlamydia pneumoniae: expression in Escherichia coli [Liu 2006a]
Purification in Chlamydia pneumoniae: recombinant [Liu 2006a]
Substrates and products in Pseudomonas putida: the enzyme causes 1-bp deletions and different base substitutions in plasmids pKTpheA56+A and pKTpheA22TAG, pKTpheA22TAA, and pKTpheA22TGA, respectively, in stationary cells, overview, Pol IV-dependent mutagenesis causes an approximately 10fold increase in the frequency of accumulation of 1-bp deletion mutations on selective plates in wild-type populations starved for more than 1 week, development of a mutant detection assay system allowing to separately detect the mutants, no effect of Pol IV on the frequency of accumulation of base substitution mutations in starving cells is observed, overview, RecA independence of Pol IV-associated mutagenesis mechanisms different from the classical RecA-dependent SOS response can elevate Pol IV-dependent mutagenesis in starving cells, overview [Tegova 2004]
Activators (+) in Pseudomonas putida: transcription from the promoter of the dinB gene is not significantly influenced by the DNA damage-inducing agent mitomycin C, thus mechanisms different from the classical RecA-dependent SOS response elevate Pol IV-dependent mutagenesis in starving Pseudomonas putida cells [Tegova 2004]
Specific activity in Pseudomonas putida: measurement of mutagenesis frequency, overview [Tegova 2004]
Variants in Pseudomonas putida: construction of Pol IV-defective dinB knockout mutants [Tegova 2004]
Natural substrates and products in Thermotoga petrophila K4: deoxynucleoside triphosphate + DNAn -> diphosphate + DNAn+1 [Yasukawa 2012, Sano 2012]; only the enzyme mutant T326A/L324A/Q384A/F388A/m4008A/Y438A shows RNA-dependent DNA polymerase activity, EC 2.7..7.49 [Yasukawa 2012]; DNA-dependent DNA polymerase commonly accepts DNA and dNTP and excludes RNA and rNTP, but some enzyme mutants also show RNA-dependent DNA polymerase activity as reverse transcriptases, overview. Reverse transcriptase is the enzyme that catalyzes DNA polymerization using RNA as a template, i.e. RNA-dependent DNA polymerase, see for EC 2.7.7.49 [Sano 2012]
Substrates and products in Thermotoga petrophila K4: dTTP + DNAn -> diphosphate + DNAn+1 (incorporation of dTTP into poly(rA)-p(dT)45) [Yasukawa 2012]; only the enzyme mutant T326A/L324A/Q384A/F388A/m4008A/Y438A shows RNA-dependent DNA polymerase activity, no activity with the wild-type enzyme [Yasukawa 2012]
Substrates and products in Methanosarcina acetivorans: deoxynucleoside triphosphate + DNAn -> diphosphate + DNAn+1 (MacDinB-1 synthesizes long products (approximately 7.2 kb) in the presence of its cognate proliferating cell nuclear antigen (PCNA). MacDinB-1 works in an error-free mode to repair cyclobutane pyrimidine dimers) [Lin 2010]
Activators (+) in Methanosarcina acetivorans: Methanosarcina acetivorans proliferating cell nuclear antigen (stimulates translesion DNA synthesis) [Lin 2010]
Subunits in Methanosarcina acetivorans: monomer (1 * 42700) [Lin 2010]
Molecular weight in Methanosarcina acetivorans: 42700 Da (gel filtration) [Lin 2010]
Substrates and products in Thermus thermophilus B35: 5-[(1E)-3-[(4-[[(5-azido-2-nitrophenyl)carbonyl]amino]butanoyl)amino]prop-1-en-1-yl]uridine 5'-triphosphate + DNAn -> ? [Lebedeva 2004]; 5-[(1E)-3-{[(5-azido-2-nitrophenyl)carbonyl]amino}prop-1-en-1-yl]-2'-deoxyuridine 5'-triphosphate + DNAn -> ? [Lebedeva 2004]; 5-[N-(2-nitro-5-azidobenzoyl)ami-nomethyl]-2'-deoxyuridine 5'-triphosphate + DNAn -> ? [Lebedeva 2004]; deoxynucleoside triphosphate + DNAn -> diphosphate + DNAn+1 (several dTTP analoges bearing a photoreactive 2-nitro-5-azidobenzoyl group attached at position 5 of uracil through linkers of various lengths, are substrates in the elongation reaction of the 5'-32P-labeled primer-template complex. The incorporation of the analogs into the 3' primer end did not impede further elongation of the chain in the presence of natural dNTP) [Lebedeva 2004]; dTTP + DNAn -> diphosphate + DNAn+1 [Lebedeva 2004]
Subunits in Thermococcus celer: x * 89789, calculated from sequence [Kim 2011]
Molecular weight in Thermococcus celer: 89789 Da (x * 89789, calculated from sequence) [Kim 2011]
pH optimum in Thermococcus celer: 7.5 (assay at) [Kim 2011]
Temperature optimum in Thermococcus celer: 75 °C (assay at) [Kim 2011]
Application in Thermococcus celer: molecular biology (Tce polymerase may be useful in DNA amplification requiring high fidelity) [Kim 2011]
Natural substrates and products in Acidianus infernus: deoxynucleoside triphosphate + DNAn -> diphosphate + DNAn+1 [McDonald 2006]
Substrates and products in Acidianus infernus: deoxynucleoside triphosphate + DNAn -> diphosphate + DNAn+1 (the enzyme can traverse a wide variety of DNA lesions. The enzyme is moderately processive. It can substitute for Taq in polymerase chain reaction (PCR) and can bypass DNA lesions that normally block Taq) [McDonald 2006]
Cloning in Acidianus infernus: overexpressed in Escherichia coli (RW382) lacking umuDC (polV) [McDonald 2006]
Application in Acidianus infernus: analysis (the enzyme is moderately processive. It can substitute for Taq in polymerase chain reaction (PCR) and can bypass DNA lesions that normally block Taq. Such properties make the Dpo4-like enzymes ideally suited for the polymerase chain reaction amplification of damaged DNA samples. By using a blend of Taq and Dpo4-like enzymes a polymerase chain amplicon is obtained from ultraviolet-irradiated DNA that is largely unamplifyable with Taq alone. The inclusion of thermostable Dpo4-like polymerases in polymerase chain reactions, augments the recovery and analysis of lesion-containing DNA samples, such as those commonly found in forensic or ancient DNA molecular applications) [McDonald 2006]

Enzyme: EC 2.7.7.7: DNA-directed DNA polymerase.
Protein in Testudines agrionemys: Horsfields terrapin [Makarova 2008]
Names used in Testudines agrionemys: DNA polymerase iota [Makarova 2008]; pol iota [Makarova 2008]
Protein in Triturus cristatus: crested newt [Makarova 2008]
Names used in Triturus cristatus: DNA polymerase iota [Makarova 2008]; pol iota [Makarova 2008]
Protein in Thermococcus peptonophilus: studied in [Lee 2010a]
Protein in Thermococcus gammatolerans: dp1 (C5A317) [Zhang 2020]
Names used in Thermococcus gammatolerans: Tga PolB [Zhang 2020]; TGAM_RS07365 [Zhang 2020]
Protein in Plasmodium falciparum: studied in [Chavalitshewinkoon 1993]; PREX (Q8ILY1) [Milton 2016]
Protein in Human immunodeficiency virus 1: studied in [Acel 1998, Castro 2007]
Protein in Sulfurisphaera ohwakuensis: pol-alpha (O50607), Q9P9N1, Q9P9N2 [Iwai 2000]; dbh (Q2FA63) [McDonald 2006]
Names used in Sulfurisphaera ohwakuensis: DNA polymerase 1 [Iwai 2000]; DNA polymerase B2 [Iwai 2000]; DNA polymerase B3 [Iwai 2000]; Dpo4-like enzyme [McDonald 2006]
Protein in Strongylocentrotus purpuratus: sea urchin [Fansler 1974]
Protein in Crithidia fasciculata: studied in [Torri 1992]
Protein in Oncorhynchus masou: studied in [Nishida 2008a]; cherry salmon [Takahashi 2008]
Names used in Oncorhynchus masou: DNA polymerase delta [Nishida 2008a, Takahashi 2008]; pol delta [Nishida 2008a, Takahashi 2008]
Protein in Pyrococcus woesei: pol (P61876) [Ghasemi 2011, Cahova 2016]
Names used in Pyrococcus woesei: Pwo DNA polymerase [Ghasemi 2011]
Protein in Kitasatospora aureofaciens: studied in [Kosovsky 1992]
Protein in unidentified adenovirus: temerature-sensitive adenoviruses Ad5ts36 and Ad5ts146 [Chen 1994]; group C adenovirus 5 and group B adenovirus 35 ATCC prototype strains [Joshi 2009]
Names used in unidentified adenovirus: DNA polymerase [Joshi 2009]; Pol [Joshi 2009]
Protein in Nanoarchaeum equitans: studied in [Choi 2006b, Choi 2008]
Names used in Nanoarchaeum equitans: family B-type DNA polymerase [Choi 2006b]; Neq DNA polymerase [Choi 2006b, Choi 2008]
Protein in Methanopyrus kandleri: studied in [Pavlov 2012]
Names used in Methanopyrus kandleri: Mka polB [Pavlov 2012]
Protein in Bacteria: studied in [Kornberg 1974a]
Protein in Betapolyomavirus macacae: studied in [Sun 1998]
Protein in Chlamydia pneumoniae: studied in [Liu 2006a]
Names used in Chlamydia pneumoniae: CpDNApolI [Liu 2006a]; DNA polymerase I [Liu 2006a]; DNA-dependent DNA polymerase [Liu 2006a]
Protein in Pseudomonas putida: identical to strain KT2440, gene dinB [Tegova 2004]
Names used in Pseudomonas putida: DNA polymerase IV [Tegova 2004]; Pol IV [Tegova 2004]
Protein in Thermotoga petrophila K4: studied in [Yasukawa 2012]; polI (E2RWL8) [Sano 2012]
Protein in Methanosarcina acetivorans: dbh (Q8TIW3) [Lin 2010]
Names used in Methanosarcina acetivorans: MacDinB-1 [Lin 2010]; MA_4027 (locus name) [Lin 2010]
Protein in Thermus thermophilus B35: studied in [Lebedeva 2004]
Protein in Thermococcus celer: E9KLD9 [Kim 2011]
Protein in Acidianus infernus: dbh (Q2FA65) [McDonald 2006]
Names used in Acidianus infernus: Dpo4-like enzyme [McDonald 2006]

References:
[Kornberg 1974a] Kornberg, T.; Kornberg, A. Bacterial DNA polymerases (1974), The Enzymes,3rd Ed. (Boyer,P. D. ,ed. ), 10, 119-144.
[Fansler 1974] Fansler, B.S.; Loeb, L.A. Sea urchin nuclear DNA polymerase (1974), Methods Enzymol., 29, 53-70.
[Chavalitshewinkoon 1993] Chavalitshewinkoon, P.; De Vries, E.; Stam, J.G.; Franssen, F.F.J.; Van der Vliet, P.C.; Overdulve, J.P. Purification and characterization of DNA polymerases from Plasmodium falciparum (1993), Mol. Biochem. Parasitol., 61, 243-253.
[Kosovsky 1992] Kosovsky, J.; Subr, Z.; Popovnakova, K.; Zelinka, J. Production of multiple forms during purification of Streptomyces aureofaciens DNA polymerase: a study using nondenaturing polyacrylamide gradient gel electrophoresis (1992), Biochim. Biophys. Acta, 1129, 287-293.
[Chen 1994] Chen, H.; Ramachandra, M.; Padmanabhan, R. Biochemical characterization of a temperature-sensitive adenovirus DNA polymerase [published erratum appears in Virology 1995 Feb 20;207(1):342] (1994), Virology, 205, 364-370.
[Torri 1992] Torri, A.F.; Englund, P.T. Purification of a mitochondrial DNA polymerase from Crithidia fasciculata (1992), J. Biol. Chem., 267, 4786-4792.
[Acel 1998] Acel, A.; Udashkin, B.E.; Wainberg, M.A.; Faust, E.A. Efficient gap repair catalyzed in vitro by an intrinsic DNA polymerase activity of human immunodeficiency virus type 1 integrase (1998), J. Virol., 72, 2062-2071.
[Sun 1998] Sun, N.J.; Woo, S.H.; Cassady, J.M.; Snapka, R.M. DNA polymerase and topoisomerase II inhibitors from Psoralea corylifolia (1998), J. Nat. Prod., 61, 362-366.
[Lebedeva 2004] Lebedeva, N.A.; Rechkunova, N.I.; Dezhurov, S.V.; Degtyarev, S.K.; Lavrik, O.I. Photoreactive dTTP analogues as substrates for thermostable DNA polymerase from Thermus thermophilus B35 (2004), Russ. J. Bioorg. Chem., 30, 332-336.
[Liu 2006a] Liu, X.; Hou, J.; Liu, J. Chlamydial DNA polymerase I can bypass lesions in vitro (2006), Biochem. Biophys. Res. Commun., 345, 1083-1091.
[Choi 2006b] Choi, J.J.; Nam, K.H.; Min, B.; Kim, S.J.; Soell, D.; Kwon, S.T. Protein trans-splicing and characterization of a split family B-type DNA polymerase from the hyperthermophilic archaeal parasite Nanoarchaeum equitans (2006), J. Mol. Biol., 356, 1093-1106.
[Castro 2007] Castro, C.; Smidansky, E.; Maksimchuk, K.R.; Arnold, J.J.; Korneeva, V.S.; Goette, M.; Konigsberg, W.; Cameron, C.E. Two proton transfers in the transition state for nucleotidyl transfer catalyzed by RNA- and DNA-dependent RNA and DNA polymerases (2007), Proc. Natl. Acad. Sci. USA, 104, 4267-4272.
[Tegova 2004] Tegova, R.; Tover, A.; Tarassova, K.; Tark, M.; Kivisaar, M. Involvement of error-prone DNA polymerase IV in stationary-phase mutagenesis in Pseudomonas putida (2004), J. Bacteriol., 186, 2735-2744.
[Nishida 2008a] Nishida, M.; Hada, T.; Kuramochi, K.; Yoshida, H.; Yonezawa, Y.; Kuriyama, I.; Sugawara, F.; Yoshida, H.; Mizushina, Y. Diallyl sulfides: Selective inhibitors of family X DNA polymerases from garlic (Allium sativum L.) (2008), Food Chem., 108, 551-560.
[Takahashi 2008] Takahashi, S.; Yonezawa, Y.; Kubota, A.; Ogawa, N.; Maeda, K.; Koshino, H.; Nakata, T.; Yoshida, H.; Mizushina, Y. Pyranicin, a non-classical annonaceous acetogenin, is a potent inhibitor of DNA polymerase, topoisomerase and human cancer cell growth (2008), Int. J. Oncol., 32, 451-458.
[Makarova 2008] Makarova, A.V.; Tarantul, V.Z.; Gening, L.V. Evolution of DNA polymerase iota structure and function in eukaryotes (2008), Biochemistry, 73, 346-352.
[Joshi 2009] Joshi, A.; Tang, J.; Kuzma, M.; Wagner, J.; Mookerjee, B.; Filicko, J.; Carabasi, M.; Flomenberg, N.; Flomenberg, P. Adenovirus DNA polymerase is recognized by human CD8+ T cells (2009), J. Gen. Virol., 90, 84-94.
[Lee 2010a] Lee, J.I.; Kim, Y.J.; Bae, H.; Cho, S.S.; Lee, J.H.; Kwon, S.T. Biochemical properties and PCR performance of a family B DNA polymerase from hyperthermophilic Euryarchaeon Thermococcus peptonophilus (2010), Appl. Biochem. Biotechnol., 160, 1585-1599.
[Yasukawa 2012] Yasukawa, K.; Konishi, A.; Shinomura, M.; Nagaoka, E.; Fujiwara, S. Kinetic analysis of reverse transcriptase activity of bacterial family A DNA polymerases (2012), Biochem. Biophys. Res. Commun., 427, 654-658.
[Pavlov 2012] Pavlov, A.R.; Pavlova, N.V.; Kozyavkin, S.A.; Slesarev, A.I. Cooperation between catalytic and DNA binding domains enhances thermostability and supports DNA synthesis at higher temperatures by thermostable DNA polymerases (2012), Biochemistry, 51, 2032-2043.
[Kim 2011] Kim, K.P.; Bae, H.; Kim, I.H.; Kwon, S.T. Cloning, expression, and PCR application of DNA polymerase from the hyperthermophilic archaeon, Thermococcus celer (2011), Biotechnol. Lett., 33, 339-346.
[Iwai 2000] Iwai, T.; Kurosawa, N.; Itoh, Y.H.; Kimura, N.; Horiuchi, T. Sequence analysis of three family B DNA polymerases from the thermoacidophilic crenarchaeon Sulfurisphaera ohwakuensis (2000), DNA Res., 7, 243-251.
[Ghasemi 2011] Ghasemi, A.; Salmanian, A.H.; Sadeghifard, N.; Salarian, A.A.; Gholi, M.K. Cloning, expression and purification of Pwo polymerase from Pyrococcus woesei (2011), Iran. J. Microbiol., 3, 118-122.
[Sano 2012] Sano, S.; Yamada, Y.; Shinkawa, T.; Kato, S.; Okada, T.; Higashibata, H.; Fujiwara, S. Mutations to create thermostable reverse transcriptase with bacterial family A DNA polymerase from Thermotoga petrophila K4 (2012), J. Biosci. Bioeng., 113, 315-321.
[Lin 2010] Lin, L.J.; Yoshinaga, A.; Lin, Y.; Guzman, C.; Chen, Y.H.; Mei, S.; Lagunas, A.M.; Koike, S.; Iwai, S.; Spies, M.A.; Nair, S.K.; Mackie, R.I.; Ishino, Y.; Cann, I.K. Molecular analyses of an unusual translesion DNA polymerase from Methanosarcina acetivorans C2A (2010), J. Mol. Biol., 397, 13-30.
[McDonald 2006] McDonald, J.P.; Hall, A.; Gasparutto, D.; Cadet, J.; Ballantyne, J.; Woodgate, R. Novel thermostable Y-family polymerases: applications for the PCR amplification of damaged or ancient DNAs (2006), Nucleic Acids Res., 34, 1102-1111.
[Choi 2008] Choi, J.J.; Song, J.G.; Nam, K.H.; Lee, J.I.; Bae, H.; Kim, G.A.; Sun, Y.; Kwon, S.T. Unique substrate spectrum and PCR application of Nanoarchaeum equitans family B DNA polymerase (2008), Appl. Environ. Microbiol., 74, 6563-6569.
[Cahova 2016] Cahova, H.; Panattoni, A.; Kielkowski, P.; Fanfrlik, J.; Hocek, M. 5-Substituted pyrimidine and 7-substituted 7-deazapurine dNTPs as substrates for DNA polymerases in competitive primer extension in the presence of natural dNTPs (2016), ACS Chem. Biol., 11, 3165-3171 .
[Zhang 2020] Zhang, L.; Jiang, D.; Shi, H.; Wu, M.; Gan, Q.; Yang, Z.; Oger, P. Characterization and application of a family B DNA polymerase from the hyperthermophilic and radioresistant euryarchaeon Thermococcus gammatolerans (2020), Int. J. Biol. Macromol., 156, 217-224 .
[Milton 2016] Milton, M.E.; Choe, J.Y.; Honzatko, R.B.; Nelson, S.W. Crystal structure of the apicoplast DNA polymerase from Plasmodium falciparum the first look at a plastidic A-family DNA polymerase (2016), J. Mol. Biol., 428, 3920-3934 .